A compound

## Properties
- Formula: C28H52O12
- Exact mass: 580.3459
- Mol weight: 580.7053

## Classification
- Lipids > SL  Saccharolipids > SL03 Acyltrehaloses

This compound is alpha,alpha'-Trehalose 6-palmitate.
KEGG compound C04265

## Cross-references
- PubChem: 6930
- ChEBI: 176872
- 3DMET: B01727
- NIKKAJI: J1.129.528B
